Nitrogen Metabolism in Pseudomonas putida
Subsystem of Taffi2014 - Extension of metabolic reconstruction of Pseudomonas putida KT2440 with aerobic pathway of PCBs degradation (BioModels MODEL1407250000), a genome-scale metabolic model of Pseudomonas putida. It holds 4 reactions and 7 genes.

reaction | equation | compartment | EC | gene rule | PMID
DAAD: D-Amino acid dehydrogenase | D-Alanine + FAD + H2O -> FADH2 + Ammonium + Pyruvate | cytoplasm | 1.4.99.1 | (PP_4434) or (PP_5270) | 12534463
GLYCL_2: glycine cleavage system, cytosol | CO2 + 5,10-Methylenetetrahydrofolate + NADH + Ammonium -> Glycine + NAD+ + 5,6,7,8-Tetrahydrofolate | cytoplasm | 2.1.2.10 | (PP_0986) or (PP_5194) | 12534463
H2CO3D: carboxylic acid dissociation | CO2 + H2O <-> carbonic acid | cytoplasm | 4.2.1.1 | PP_0100 | 12534463
NTRIR2x: nitrite Reductase (NADH) | 5 H+ + 3 NADH + Nitrite -> 2 H2O + 3 NAD+ + Ammonium | cytoplasm | 1.7.1.15, 1.7.1.4 | PP_1705 and PP_1706 | 15601726, 12534463

Genes: PP_4434, PP_5270, PP_0986, PP_5194, PP_0100, PP_1705, PP_1706